Acsm3 (MGI:MGI:99538)
GO-CAM causal activity model. Organism: Mus musculus.

Annotated activities:
- Acsm3 has fatty acid ligase activity [direct assay: PMID 11470804]
- Acsm3 acts causally upstream of or within fatty acid biosynthetic process [direct assay: PMID 11470804]
Other statements:
- Acsm3 (located in mitochondrial matrix) [direct assay: PMID 11470804]
- Acsm3 (located in mitochondrion (part of brain)) [high throughput direct assay: PMID 14651853]
- Acsm3 (located in mitochondrion (part of heart)) [high throughput direct assay: PMID 14651853]
- Acsm3 (located in mitochondrion (part of liver)) [high throughput direct assay: PMID 14651853]
- Acsm3 (located in mitochondrion (part of metanephros)) [high throughput direct assay: PMID 14651853]
- Acsm3 (located in mitochondrion) [high throughput direct assay: PMID 18614015]